Candidate Homo sapiens genes, from OCR of the figure and alias matching: FAS, PC, FAT1, MAG

Caption: A general overview of the lipid metabolism in Malassezia, based on lipidomic and in silico genomic analysis presented in and . Malassezia species are lipid dependent due to the lack of fatty acid synthase (FAS1/FAS2). External sources of free fatty acids are taken up and activated by the acyl-CoA synthases FAA1/2/3/4. Δ9-desaturase (OLE1) catalyzing the conversion of saturated to unsaturated fatty acids was absent in M. globosa and M. restricta. The presence of phosphatidate phosphatase PAH1 can replace the lack of DPP1, LPP1, and APP1 to allow production of DAG from PA and to form TAG in lipid droplets. PA can normally be resynthesized from DAG by DGK1, but this gene was absent in all strains. Genes implicating in phospholipids synthesis involved CDP-DAG as a precursor were present in all strains. Importantly, in M. sympodialis, PIS1 involved in PI synthesis was absent as well as CHO2 and OPI3, which both are participating in the phosphatidylethanolamine N-methyltransferase pathway to form PC. GEP4 involved in PG synthesis was absent in M. pachydermatis, whereas this strain did contain CKI1 involved in PC synthesis but was absent in the other strains. ECI1 required to degrade unsaturated FAs was absent in all strains. Genes involved in sterol and sphingolipids synthesis were present in all strains, except ERG26 and YSR3, respectively, in M. pachydermatis, M. sympodialis, M. globosa, and M. restricta. Genes ERG27, ERG2, and ERG3 were only absent in M. sympodialis. ARE1/2 predicted to catalyze the acylation of ergosterol was absent in M. globosa. Lastly, sterol acetylation catalyzed by ATF2 was absent in all strains. Blue letters represent the presence and in green the absence of genes denoted by *All Malassezia strains, • M. pachydermatis, ♦ M. sympodialis, △ M. globosa, and ⊕ M. restricta. CE represents cholesteryl ester the species.
Paper: Analysis of Malassezia Lipidome Disclosed Differences Among the Species and Reveals Presence of Unusual Yeast Lipids. Adriana Marcela Celis Ramírez, et al. Front Cell Infect Microbiol. 2020;10:338. PMC7374198, F4
Pathway figure: General overview of the lipid metabolism in Malassezia, based on lipidomic and in silico genomic analysis presented in  and
